ENT3 (SGD:S000003886)
GO-CAM causal activity model. Organism: Saccharomyces cerevisiae S288C.

Annotated activities:
- ENT3 has clathrin binding [direct assay: PMID 12967568]
- ENT3 acts in multivesicular body sorting pathway [mutant phenotype: PMID 12967568]
- ENT3 acts in late endosome to vacuole transport via multivesicular body sorting pathway [mutant phenotype: PMID 15107463]
- ENT3 acts in Golgi to endosome transport [mutant phenotype: PMID 12483220]
- ENT3 acts in actin cytoskeleton organization [mutant phenotype: PMID 12967568]
- ENT3 acts in early endosome to Golgi transport [genetic interaction: PMID 20658963]
- ENT3 has phosphatidylinositol-3,5-bisphosphate binding [direct assay: PMID 14630930]
- ENT3 has phosphatidylinositol-3-phosphate binding [direct assay: PMID 14630930]
- ENT3 has protein binding; input GGA2 [physical interaction: PMID 12483220]
Other statements:
- ENT3 (located in endosome) [direct assay: PMID 12967568]
- ENT3 (part of clathrin vesicle coat) [direct assay: PMID 12483220]